Imam2013 - Metabolic network in Rhodobacter sphaeroides (iRsp1140) (BioModels MODEL1304240000): Peptidoglycan biosynthesis
Organism: Cereibacter sphaeroides
15 reactions and 17 genes.

1. UDP-N-acetylglucosamine 1-carboxyvinyltransferase (RXN0573)
   Phosphoenolpyruvate + UDP-N-acetyl-D-glucosamine ⇌ UDP-N-acetyl-3-(1-carboxyvinyl)-D-glucosamine + Orthophosphate  (cytosol)
   Genes: RSP_0633

2. UDP-N-acetylenolpyruvoylglucosamine reductase (RXN0574)
   UDP-N-acetylmuramate + NAD ⇌ UDP-N-acetyl-3-(1-carboxyvinyl)-D-glucosamine + NADH + H  (cytosol)
   Genes: RSP_2110

3. UDP-N-acetylmuramate--L-alanine ligase (RXN0575)
   ATP + UDP-N-acetylmuramate + L-Alanine ⇌ ADP + Orthophosphate + UDP-N-acetylmuramoyl-L-alanine + H  (cytosol)
   Genes: RSP_2108

4. UDP-N-acetylmuramoyl-L-alanyl-D-glutamate synthetase (RXN0576)
   ATP + UDP-N-acetylmuramoyl-L-alanine + D-Glutamate ⇌ ADP + Orthophosphate + UDP-N-acetylmuramoyl-L-alanyl-D-glutamate + H  (cytosol)
   Genes: RSP_2103

5. UDP-N-acetylmuramoylalanyl-D-glutamate--2,6-diaminopimelate ligase (RXN0577)
   ATP + UDP-N-acetylmuramoyl-L-alanyl-D-glutamate + meso-2,6-Diaminoheptanedioate ⇌ ADP + Orthophosphate + UDP-N-acetylmuramoyl-L-alanyl-D-gamma-glutamyl-meso-2,6- + H  (cytosol)
   Genes: RSP_2099

6. UDP-N-acetylmuramoyl-tripeptide--D-alanyl-D-alanine ligase (RXN0580)
   ATP + UDP-N-acetylmuramoyl-L-alanyl-D-gamma-glutamyl-meso-2,6- + D-Alanyl-D-alanine + 3 H ⇌ ADP + Orthophosphate + UDP-N-acetylmuramoyl-L-alanyl-D-glutamyl-6-carboxy-L-lysyl-D-alanyl-D-alanine  (cytosol)
   Genes: RSP_2100

7. phospho-N-acetylmuramoyl-pentapeptide-transferase (RXN0583)
   UDP-N-acetylmuramoyl-L-alanyl-D-glutamyl-6-carboxy-L-lysyl-D-alanyl-D-alanine + di-trans,poly-cis-Undecaprenylphosphate → UMP + Undecaprenyl-diphospho-N-acetylmuramoyl-L-alanyl-D-glutamyl-meso- + 4 H  (cytosol)
   Genes: RSP_2101

8. phospho-N-acetylmuramoyl-pentapeptide-transferase (RXN0582)
   UDPMurAc(oyl-L-Ala-D-gamma-Glu-L-Lys-D-Ala-D-Ala) + di-trans,poly-cis-Undecaprenylphosphate ⇌ UMP + MurAc(oyl-L-Ala-D-gamma-Glu-L-Lys-D-Ala-D-Ala)-diphospho-  (cytosol)
   Genes: RSP_2101

9. RXN0585
   MurAc(oyl-L-Ala-D-gamma-Glu-L-Lys-D-Ala-D-Ala)-diphospho- + UDP-N-acetyl-D-glucosamine + 2 H ⇌ Undecaprenyl-diphospho-N-acetylmuramoyl-(N-acetylglucosamine)-L-alanyl-gamma-D-glutamyl-L-lysyl-D-alanyl-D-alanine + UDP  (cytosol)
   Genes: RSP_2107

10. undecaprenyldiphospho-muramoylpentapeptide beta-N-acetylglucosaminyltransferase (RXN0584)
   Undecaprenyl-diphospho-N-acetylmuramoyl-L-alanyl-D-glutamyl-meso- + UDP-N-acetyl-D-glucosamine ⇌ Undecaprenyl-diphospho-N-acetylmuramoyl-(N-acetylglucosamine)-L-alanyl-Dglutamyl-meso-2,6-diaminopimeloyl-D-alanyl-D-alanine + UDP + H  (cytosol)
   Genes: RSP_2107

11. peptidoglycan glycosyltransferase (RXN0572)
   Undecaprenyl-diphospho-N-acetylmuramoyl-(N-acetylglucosamine)-L-alanyl-Dglutamyl-meso-2,6-diaminopimeloyl-D-alanyl-D-alanine → di-trans,poly-cis-Undecaprenyldiphosphate + [GlcNAc-(1->4)-Mur2Ac(oyl-L-Ala-g-D-Glu-A2pm-D-Ala-D-Ala)]n-  (cytosol)
   Genes: RSP_2326 or RSP_2098 or RSP_2978 or RSP_1355 or RSP_0550 or RSP_0582 or RSP_1145

12. undecaprenyl pyrophosphate phosphatase (RXN0581)
   di-trans,poly-cis-Undecaprenyldiphosphate + H2O → di-trans,poly-cis-Undecaprenylphosphate + Orthophosphate + H  (cytosol)
   Genes: RSP_1150

13. RXN0586
   ATP + UDP-N-acetylmuramoyl-L-alanyl-D-glutamate + L-Lysine ⇌ ADP + Orthophosphate + UDP-N-acetylmuramoyl-L-alanyl-gamma-D-glutamyl-L-lysine + H  (cytosol)
   Genes: RSP_2099

14. UDP-N-acetylmuramoyl-tripeptide--D-alanyl-D-alanine ligase (RXN0579)
   ATP + UDP-N-acetylmuramoyl-L-alanyl-gamma-D-glutamyl-L-lysine + D-Alanyl-D-alanine ⇌ ADP + Orthophosphate + UDPMurAc(oyl-L-Ala-D-gamma-Glu-L-Lys-D-Ala-D-Ala) + H  (cytosol)
   Genes: RSP_2100

15. D-alanine--D-alanine ligase (RXN0578)
   ATP + 2 D-Alanine ⇌ ADP + Orthophosphate + D-Alanyl-D-alanine + H  (cytosol)
   Genes: RSP_2111